Class: enzyme

Ligands:
MD5 (inhibitor, inhibition; pKi 8.5; human; PMID 39028865)
inhibitor 1 [Colombo et al., 2012] (inhibitor, inhibition; pKi 8.5; human; PMID 24900505)

Target: transmembrane serine protease 6
Family: S1: Chymotrypsin
Genes: human TMPRSS6; mouse Tmprss6; rat Tmprss6